Class: ligand-gated ion channel

Ligands:
1. LY339434 (agonist; pKi 4.8-4.9; human; PMID 9849663)
2. SYM2081 (agonist; pKi 7.8-8.0; rat; PMID 8996224, 18578478)
3. SYM2081 (agonist; pKi 8.0; human; PMID 10821708)
4. SYM2081 (agonist, full agonist, non-selective; pIC50 7.7; rat; PMID 8996224)
5. [3H]SYM2081 (agonist, full agonist, non-selective; human)
6. [3H]kainate (agonist, full agonist, non-selective; pKd 8.2; rat; PMID 8996224)
7. domoic acid (agonist, full agonist, non-selective; pKi 7.7; human; PMID 8809152)
8. dysiherbaine (agonist, full agonist, non-selective; pKi 8.9; rat; PMID 11160654)
9. kainate (agonist; pKi 7.8-8.4; rat; PMID 8996224, 8809152)
10. kainate (agonist, full agonist, non-selective; pKi 7.3-7.5; human; PMID 8809152, 9849663)
11. BPAM344 (allosteric modulator, positive; pEC50 4.1; human; PMID 28360094)
12. concanavalin A (allosteric modulator, positive, non-selective; human)
13. 2,4-epi-neodysiherbaine (antagonist, selective; human)

Target: GluK2
Family: Ionotropic glutamate receptors
Genes: human GRIK2; mouse Grik2; rat Grik2